tyrphostin 25
Rattus norvegicus, Comparative Toxicogenomics Database, MeSH C079836

Interactions in context:
- tyrphostin 25 inhibits the reaction [Asbestos, Crocidolite results in increased expression of FOS mRNA] (PMID 9242432)
